a uridine in tRNA (cpd42443) in ModelSEED biochemistry

Formed in:
- NADP + a 5,6-dihydrouridine in tRNA <=> NADPH + H+ + a uridine in tRNA (rxn49557)
- NAD + a 5,6-dihydrouridine in tRNA <=> NADH + H+ + a uridine in tRNA (rxn53703)
Consumed in:
- ATP + H+ + 2 reduced [2Fe-2S]-[ferredoxin] + [ThiI sulfur-carrier protein]-S-sulfanyl-L-cysteine + a uridine in tRNA <=> PPi + AMP + 2 oxidized [2Fe-2S]-[ferredoxin] + [ThiI sulfur-carrier protein]-L-cysteine + a 4-thiouridine in tRNA (rxn49603)
- a uridine in tRNA <=> a pseudouridine in tRNA (rxn53726)
- S-Adenosyl-L-methionine + a uridine in tRNA <=> H+ + 5-Methylthioadenosine + a 3-[(3S)-3-amino-3-carboxypropyl]uridine in tRNA (rxn55255)